Relations of Homo sapiens TCAM1P in Comparative Toxicogenomics Database, through Pathway Commons

TCAM1P is affected by 17beta-estradiol [PMID 36828454]; aflatoxin B1 [PMID 27153756]; aldehyde [PMID 25014914]; aristolochic acid A [PMID 33212167]; butanal [PMID 26079696]; pentanal [PMID 26079696]; propanal [PMID 26079696]; valproic acid [PMID 29154799].